alpha-D-GlcNAc-(1->2)-beta-D-Gal-(1->4)-[alpha-L-Fuc-(1->3)]-alpha-D-GlcNAc-(1->2)-[alpha-D,D-Hep-(1->3)]3-alpha-D-Glu-(1->3)-[alpha-D-Glu-(1->6)]3-alpha-D,D-Hep-(1->3)-beta-L-Fuc-(1->3)-alpha-D-GlcNAc-diphospho-ditrans,octacis-undecaprenol (cpd47448) in ModelSEED biochemistry

formula C149H247N3O79P2, charge -2, mass 3406.51; SMILES CC(=O)N[C@H]1[C@@H](O[C@H]2[C@H](O[C@H]3[C@H](O[C@@H]4O[C@@H](C)[C@@H](O)[C@@H](O)[C@@H]4O)[C@@H](NC(C)=O)[C@@H](O[C@@H]4[C@@H](O[C@@H]5[C@H](O)[C@@H](O[C@@H]6[C@H](O)[C@@H](O[C@@H]7[C@@H](O)[C@@H](O[C@@H]8[C@@H](O)[C@@H](OC[C@H]9O[C@H](OC[C@H]%10O[C@H](O[C@H](CO)[C@H]%11O[C@H](O[C@H]%12[C@H](O)[C@@H](O[C@H]%13[C@H](O)[C@@H](CO)O[C@H](OP(=O)([O-])OP(=O)([O-])OC/C=C(/C)CC/C=C(/C)CC/C=C(/C)CC/C=C(/C)CC/C=C(/C)CC/C=C(/C)CC/C=C(/C)CC/C=C(/C)CC/C=C(\C)CC/C=C(\C)CCC=C(C)C)[C@@H]%13NC(C)=O)O[C@@H](C)[C@H]%12O)[C@@H](O)[C@@H](O)[C@@H]%11O)[C@H](O)[C@@H](O)[C@@H]%10O)[C@H](O)[C@@H](O)[C@@H]9O)O[C@H](CO)[C@H]8O)O[C@H](CO)[C@H]7O)O[C@H]([C@H](O)CO)[C@H]6O)O[C@H]([C@H](O)CO)[C@H]5O)O[C@H]([C@H](O)CO)[C@@H](O)[C@@H]4O)O[C@@H]3CO)O[C@H](CO)[C@H](O)[C@@H]2O)O[C@H](CO)[C@@H](O)[C@@H]1O; InChIKey VAYCXZIIMZTKQE-LEAMVHRHSA-L

MetaCyc CPD2DNV-35

Formed in:
- UDP-N-acetylglucosamine + beta-D-Gal-(1->4)-[alpha-L-Fuc-(1->3)]-alpha-D-GlcNAc-(1->2)-[alpha-D,D-Hep-(1->3)]3-alpha-D-Glu-(1->3)-[alpha-D-Glu-(1->6)]3-alpha-D,D-Hep-(1->3)-beta-L-Fuc-(1->3)-alpha-D-GlcNAc-diphospho-ditrans,octacis-undecaprenol <=> UDP + H+ + alpha-D-GlcNAc-(1->2)-beta-D-Gal-(1->4)-[alpha-L-Fuc-(1->3)]-alpha-D-GlcNAc-(1->2)-[alpha-D,D-Hep-(1->3)]3-alpha-D-Glu-(1->3)-[alpha-D-Glu-(1->6)]3-alpha-D,D-Hep-(1->3)-beta-L-Fuc-(1->3)-alpha-D-GlcNAc-diphospho-ditrans,octacis-undecaprenol (rxn57185)
Consumed in:
- UDP-D-galactopyranose + alpha-D-GlcNAc-(1->2)-beta-D-Gal-(1->4)-[alpha-L-Fuc-(1->3)]-alpha-D-GlcNAc-(1->2)-[alpha-D,D-Hep-(1->3)]3-alpha-D-Glu-(1->3)-[alpha-D-Glu-(1->6)]3-alpha-D,D-Hep-(1->3)-beta-L-Fuc-(1->3)-alpha-D-GlcNAc-diphospho-ditrans,octacis-undecaprenol <=> UDP + H+ + beta-D-Gal-(1->4)-alpha-D-GlcNAc-(1->2)-beta-D-Gal-(1->4)-[alpha-L-Fuc-(1->3)]-alpha-D-GlcNAc-(1->2)-[alpha-D,D-Hep-(1->3)]3-alpha-D-Glu-(1->3)-[alpha-D-Glu-(1->6)]3-alpha-D,D-Hep-(1->3)-beta-L-Fuc-(1->3)-alpha-D-GlcNAc-diphospho-ditrans,octacis-undecaprenol (rxn59984)